Relations of Homo sapiens ARID3C in Comparative Toxicogenomics Database, through Pathway Commons
Gene-to-gene relations here were derived automatically, often by joining two papers through a shared chemical. They need not mean that one gene acts on the other.

ARID3C has its state changed by CXCL8 [PMID 25435355, 28238931]; HSPA1A [PMID 25435355, 31730894].
ARID3C is affected by 4,4'-sulfonyldiphenol [PMID 31601247]; Arsenic [PMID 21291286, 25304211]; S-(1,2-dichlorovinyl)-L-cysteine [PMID 35811015]; benzo[a]pyrene [PMID 25435355, 27901495]; benzo[e]pyrene [PMID 30157460]; cyclosporin A [PMID 27989131]; ethylparaben [PMID 37690743]; lipopolysaccharide [PMID 35811015]; methapyrilene [PMID 30157460]; valproic acid [PMID 29154799].